Reaction: NAD+ + 9alpha,11alpha-Prostaglandin F2 <-> NADH + H+ + Prostaglandin D2 (SABIO-RK)

Rattus norvegicus: 3(or 17)beta-hydroxysteroid dehydrogenase (EC 1.1.1.51), Akr1c12 (Q2MHD9). Source: Molecular cloning of a novel type of rat cytoplasmic 17beta-hydroxysteroid dehydrogenase distinct from the type 5 isozyme (PMID 16788056).
  9alpha,11alpha-Prostaglandin F2 + NAD+ => Prostaglandin D2 + H+ + NADH; tissue liver; rate law Michaelis-Menten; recombinant; pH 7.4, 25 °C; kcat/Km(9alpha,11alpha-Prostaglandin F2) 33.33 M^-1 s^-1, Km(9alpha,11alpha-Prostaglandin F2) 7.2e-05 M, kcat 0.002833 s^-1, concentration(NAD+) 0.001 M